EC 2.5.1.17, cob(I)yrinic acid a,c-diamide adenosyltransferase (SABIO-RK enzyme)
Other names: ATP:cob(I)yrinic acid-a,c-diamide Cobeta-adenosyltransferase; CobA; CobO; ATP:corrinoid adenosyltransferase; cob(I)alamin adenosyltransferase; aquacob(I)alamin adenosyltransferase; aquocob(I)alamin vitamin B12s adenosyltransferase; ATP:cob(I)alamin Cobeta-adenosyltransferase
Class: Transferases > Transferring alkyl or aryl groups, other than methyl groups > Transferring alkyl or aryl groups, other than methyl groups

Reactions measured:
- ATP + Cob(I)alamin <-> Triphosphate + Coenzyme B12
- ATP + Cob(I)yrinate a,c diamide <-> Phosphate + Diphosphate + Adenosyl cobyrinate a,c diamide
- ATP + Cob(II)alamin <-> Triphosphate + Coenzyme B12
- GTP + Cob(I)alamin <-> Triphosphate + Guanosylcobalamin
- ITP + Cob(I)alamin <-> Triphosphate + Inosylcobalamin
- dATP + Cob(I)alamin <-> Triphosphate + 2'-Deoxy-5'-deoxyadenosylcobalamin
- CTP + Cob(I)alamin <-> Triphosphate + Cytidinylcobalamin
- UTP + Cob(I)alamin <-> Triphosphate + Uridinylcobalamin